An enzyme

## Reaction
* S-adenosyl-L-methionine + xanthosine = S-adenosyl-L-homocysteine + 7-methylxanthosine

## Reactions in KEGG
* S-Adenosyl-L-methionine + Xanthosine <=> S-Adenosyl-L-homocysteine + 7-Methylxanthosine (R07917)

## Substrates
* S-adenosyl-L-methionine; xanthosine

## Products
* S-adenosyl-L-homocysteine; 7-methylxanthosine

## Pathways
* Caffeine metabolism (map00232)
* Metabolic pathways (map01100)
* Biosynthesis of secondary metabolites (map01110)

Name of this enzyme: 7-methylxanthosine synthase
EC 2.1.1.158
Class: Transferases > Transferring one-carbon groups > Methyltransferases
Systematic name: S-adenosyl-L-methionine:xanthosine N7-methyltransferase
Also called: xanthosine methyltransferase; XMT; xanthosine:S-adenosyl-L-methionine methyltransferase; CtCS1; CmXRS1; CaXMT1; S-adenosyl-L-methionine:xanthosine 7-N-methyltransferase

## Comment
* The enzyme is specific for xanthosine, as XMP and xanthine cannot act as substrates [2,4]. The enzyme does not have N1- or N3- methylation activity [2]. This is the first methylation step in the production of caffeine.

## Orthologs
* 7-methylxanthosine synthase (XMT, K12729)

## History
* EC 2.1.1.158 created 2007

## References
* Negishi O et al. The role of xanthosine in the biosynthesis of caffeine in coffee plants. Agric Biol Chem 49:2221-2222 (1985)
* Mizuno K et al. The first committed step reaction of caffeine biosynthesis: 7-methylxanthosine synthase is closely homologous to caffeine synthases in coffee (Coffea arabica L.). FEBS Lett 547:56-60 (2003) PMID:12860386
* Uefuji H et al. Molecular cloning and functional characterization of three distinct N-methyltransferases involved in the caffeine biosynthetic pathway in coffee plants. Plant Physiol 132:372-80 (2003) PMID:12746542
* Yoneyama N et al. Substrate specificity of N-methyltransferase involved in purine alkaloids synthesis is dependent upon one amino acid residue of the enzyme. Mol Genet Genomics 275:125-35 (2006) PMID:16333668
